MNXR106523: R00423

Reaction: UDP-N-acetyl-alpha-D-glucosamine = mucopolysaccharide
Not balanced or not checked.
Compounds:
- UDP-N-acetyl-alpha-D-glucosamine (MNXM1104529; chebi:57705), C17H25N3O17P2, charge -2, SMILES CC(=O)N[C@H]1[C@@H](OP(=O)([O-])OP(=O)([O-])OC[C@H]2O[C@@H](N3C=CC(=O)NC3=O)[C@H](O)[C@@H]2O)O[C@H](CO)[C@@H](O)[C@@H]1O
- mucopolysaccharide (MNXM12296; chebi:37395)

The same reaction in each source database:
- KEGG R00423: UDP-N-acetyl-alpha-D-glucosamine <=> Mucopolysaccharide
- ModelSEED rxn05839 (R00423): UDP-N-acetylglucosamine = Mucopolysaccharide
